Reaction: PMF (MNXM01) [side 1] + L-arabinitol (MNXM740330) [side 1] = PMF (MNXM01) [side 2] + L-arabinitol (MNXM740330) [side 2]
Mass and charge balanced. Transport between compartments.
Compounds:
- PMF (MNXM01; mnx:PMF), H, charge 1, SMILES [H+]
- L-arabinitol (MNXM740330; chebi:18403), C5H12O5, charge 0, SMILES OC[C@H](O)C(O)[C@@H](O)CO

The same reaction in each source database:
- ModelSEED: H+ [outside] + L-Lyxitol [outside] = H+ [inside] + L-Lyxitol [inside]
- VMH: h [extracellular] + L-arabinitol [extracellular] => h [cytosol] + L-arabinitol [cytosol]
- VMH: h [periplasm] + L-arabinitol [periplasm] => h [cytosol] + L-arabinitol [cytosol]

Names: TRANS-RXNAVI-26524.ce.brachyexp.L-ARABITOL_L-ARABITOL; L-Arabitol transport via proton symport

Source identifiers: ModelSEED rxn12623, VMH ABT_Lt2, VMH ABT_Lt2pp
MetaNetX MNXR137131
